Organism: Stutzerimonas stutzeri (strain A1501) (Pseudomonas stutzeri)

Member: Aspartate kinase Ask_Ect, gene ask (PST_0177), UniProt A4VFY3, EC 2.7.2.4
  L-aspartate + ATP = 4-phospho-L-aspartate + ADP [RHEA:23776] PMID:21725014
  Regulation: Allosterically and strongly feedback inhibited by tryptophan. The presence of either 650 mM NaCl or KCl reduces the inhibition by tryptophan.
  Location: Cytoplasm
  Function: Involved in the biosynthesis of L-aspartate-beta-semialdehyde, which is an intermediate in the biosynthesis of ectoine, a highly soluble organic osmolyte, called compatible solute. Ectoine is used to avoid excessive water efflux, plasmolysis, molecular crowding of the cytoplasm, and cessation of growth in high salinity environments. Catalyzes the phosphorylation of the beta-carboxyl group of L-aspartate to yield 4-phospho-L-aspartate.

Pathway: ectoine biosynthesis (amine and polyamine biosynthesis) in Stutzerimonas stutzeri (strain A1501) (Pseudomonas stutzeri).
